cyclic tetraadenylate (cpd38188) in ModelSEED biochemistry

formula C40H44N20O24P4, charge -4; SMILES Nc1ncnc2c1ncn2[C@@H]1O[C@@H]2COP(=O)([O-])O[C@H]3[C@@H](O)[C@H](n4cnc5c(N)ncnc54)O[C@@H]3COP(=O)([O-])O[C@H]3[C@@H](O)[C@H](n4cnc5c(N)ncnc54)O[C@@H]3COP(=O)([O-])O[C@H]3[C@@H](O)[C@H](n4cnc5c(N)ncnc54)O[C@@H]3COP(=O)([O-])O[C@H]2[C@H]1O; InChIKey MIALYWQLJTUJBG-HKIDEBSPSA-J

Synonyms: c-A4

ChEBI 142457

Formed in:
- 4 ATP <=> 4 PPi + cyclic tetraadenylate (rxn54442)
Consumed in:
- cyclic tetraadenylate <=> 2 5'-hydroxy-diadenylate 2',3'-cylic phosphate (rxn54391)